MNXR191339: 7(1)-hydroxychlorophyllide-a:NADP+ oxidoreductase

Reaction: 7(1)-hydroxychlorophyllide a + NADP(+) = chlorophyllide b + H(+) + NADPH
Mass and charge balanced.
Compounds:
- 7(1)-hydroxychlorophyllide a (MNXM1107778; chebi:48396), C35H34MgN4O6, charge 0, SMILES C=CC1=C(C)/C2=C/C3=N/C(=C4\C5=C(C(=O)[C@@H]4C(=O)OC)C(C)=C4/C=C6\N=C(/C=C/1N2[Mg]N45)C(CO)=C6CC)[C@@H](CCC(=O)O)[C@@H]3C
- NADP(+) (MNXM5; chebi:58349), C21H25N7O17P3, charge -3, SMILES NC(=O)C1=CC=C[N+]([C@@H]2O[C@H](COP(=O)([O-])OP(=O)([O-])OC[C@H]3O[C@@H](N4C=NC5=C4N=CN=C5N)[C@H](OP(=O)([O-])[O-])[C@@H]3O)[C@@H](O)[C@H]2O)=C1
- chlorophyllide b (MNXM1108545; chebi:38209), C35H32MgN4O6, charge 0, SMILES C=CC1=C2/C=C3\N=C(/C=C4/C(C)=C5C(=O)[C@H](C(=O)OC)C6=C5N4[Mg]N2C(=C1C)/C=C1\N=C6[C@@H](CCC(=O)O)[C@@H]1C)C(CC)=C3C=O
- H(+) (MNXM1; mnx:PROTON), H, charge 1, SMILES [H+]
- NADPH (MNXM738702; chebi:57783), C21H26N7O17P3, charge -4, SMILES NC(=O)C1=CN([C@@H]2O[C@H](COP(=O)([O-])OP(=O)([O-])OC[C@H]3O[C@@H](N4C=NC5=C4N=CN=C5N)[C@H](OP(=O)([O-])[O-])[C@@H]3O)[C@@H](O)[C@H]2O)C=CC1
EC numbers: 1.1.1.294 (chlorophyll(ide) b reductase)

The same reaction in each source database:
- KEGG R08915 (7(1)-hydroxychlorophyllide-a:NADP+ oxidoreductase): 7(1)-Hydroxychlorophyllide a + NADP+ <=> Chlorophyllide b + NADPH + H+
- ModelSEED rxn14224 (7(1)-hydroxychlorophyllide-a:NADP+ oxidoreductase; 7-hydroxychlorophyllide-a:NADP+ oxidoreductase; R08915): NADP + 7-Hydroxychlorophyllide a = NADPH + H+ + Chlorophyllide b
